Type: protein
Organism: Homo sapiens

Targets:
- [this protein] up-regulates the activity of GNA13 by binding. PMID 33886554
- [this protein] up-regulates the activity of GNA15 by binding. PMID 33886554
- [this protein] up-regulates the activity of GNAI1 by binding. PMID 33886554
- [this protein] up-regulates the activity of GNAQ by binding. PMID 33886554

Regulator: GPR139
Identifier: Q6DWJ6
Protein name: Probable G protein-coupled receptor 139